Organism: Rattus norvegicus
Source: CORUM 5.0

Subunits:
- Hspa9
- Timm44

Complex: Tim23 subcomplex (Hspa9, Timm44), mitochondrial